Relations of Homo sapiens NXPH3 in Comparative Toxicogenomics Database, through Pathway Commons
Gene-to-gene relations here were derived automatically, often by joining two papers through a shared chemical. They need not mean that one gene acts on the other.

NXPH3 has its expression controlled by TGFB1 [PMID 30165855].
NXPH3 is affected by 17beta-estradiol [PMID 30165855]; 2,2',4,4'-Tetrabromodiphenyl ether [PMID 19095052]; Aflatoxin B2 alpha [PMID 30157460]; CGP 52608 [PMID 28238834]; Resveratrol [PMID 23557933]; S-(1,2-dichlorovinyl)-L-cysteine [PMID 35811015]; acrylamide [PMID 28959563, 32763439]; benzo[a]pyrene [PMID 27901495]; benzo[e]pyrene [PMID 30157460]; butanal [PMID 26079696]; carbamazepine [PMID 25979313]; diazinon [PMID 22964155]; hydralazine [PMID 17183730]; lipopolysaccharide [PMID 35811015]; methapyrilene [PMID 30157460]; methylmercury chloride [PMID 28001369]; paracetamol [PMID 22230336, 33387578]; pentanal [PMID 26079696]; propanal [PMID 26079696]; rotenone [PMID 29955902]; silicon dioxide [PMID 25895662]; sunitinib [PMID 31533062]; trichostatin A [PMID 24935251, 28542535]; triclosan [PMID 30510588]; valproic acid [PMID 17183730, 24383497, 28001369, 29154799].
NXPH3 is in a complex with RORA.